# AKR1A1, aldo-keto reductase family 1, member A1 (aldehyde reductase) (Homo sapiens)

Lipid-related gene in the LIPID MAPS Proteome Database (LMP002777). Gene ID 10327. UniProt P14550.

Synonyms: ALDR1; ALR; ARM; DD3; HEL-S-6
Map Location: 1p33-p32
EC Number: 1.1.1.2
Summary: This gene encodes a member of the aldo/keto reductase superfamily, which consists of more than 40 known enzymes and proteins. This member, also known as aldehyde reductase, is involved in the reduction of biogenic and xenobiotic aldehydes and is present in virtually every tissue. Multiple alternatively spliced transcript variants of this gene exist, all encoding the same protein. [provided by RefSeq, Jan 2011]
Catalytic Activity: An alcohol + NADP(+) = an aldehyde + NADPH.
Function: Catalyzes the NADPH-dependent reduction of a variety of aromatic and aliphatic aldehydes to their corresponding alcohols. Catalyzes the reduction of mevaldate to mevalonic acid and of glyceraldehyde to glycerol. Has broad substrate specificity. In vitro substrates include succinic semialdehyde, 4- nitrobenzaldehyde, 1,2-naphthoquinone, methylglyoxal, and D- glucuronic acid. Plays a role in the activation of procarcinogens, such as polycyclic aromatic hydrocarbon trans-dihydrodiols, and in the metabolism of various xenobiotics and drugs, including the anthracyclines doxorubicin (DOX) and daunorubicin (DAUN). {ECO
Similarity: Belongs to the aldo/keto reductase family.
Subunit: Monomer.
Tissue Specificity: Widely expressed. Highly expressed in kidney, salivary gland and liver. Detected in trachea, stomach, brain, lung, prostate, placenta, mammary gland, small intestine and lung.
KEGG pathways: Degradation of aromatic compounds; Glycolysis / Gluconeogenesis
BioCyc pathways: tryptophan degradation X (mammalian, via tryptamine)
GO function: L-glucuronate reductase activity (IEA); alditol:NADP+ 1-oxidoreductase activity (TAS); electron carrier activity (TAS)
GO process: D-glucuronate catabolic process (IEA); L-ascorbic acid biosynthetic process (IEA); aldehyde catabolic process (IEA); cellular aldehyde metabolic process (TAS); glucose metabolic process (TAS)
GO component: apical plasma membrane (IEA); cytosol (IEA); extracellular space (IDA); extracellular vesicular exosome (IDA)
Domains: Aldo/keto reductase; Aldo/keto reductase subgroup; Aldo/keto reductase, conserved site; NADP-dependent oxidoreductase domain